MNXR204748: reaction in the MetaNetX namespace

Reaction: NADH + acetyl-CoA + FADH2 + 3,6,9-dodecatrienoylcoa + 3 H(+) = FAD + 5,8,11-tetradecatrienoylcoa + CoA + NAD(+) + H2O
Mass and charge balanced.
Compounds:
- NADH (MNXM10; chebi:57945), C21H27N7O14P2, charge -2, SMILES NC(=O)C1=CN([C@@H]2O[C@H](COP(=O)([O-])OP(=O)([O-])OC[C@H]3O[C@@H](N4C=NC5=C4N=CN=C5N)[C@H](O)[C@@H]3O)[C@@H](O)[C@H]2O)C=CC1
- acetyl-CoA (MNXM1104266; chebi:57288), C23H34N7O17P3S, charge -4, SMILES CC(=O)SCCNC(=O)CCNC(=O)[C@H](O)C(C)(C)COP(=O)([O-])OP(=O)([O-])OC[C@H]1O[C@@H](N2C=NC3=C2N=CN=C3N)[C@H](O)[C@@H]1OP(=O)([O-])[O-]
- FADH2 (MNXM1105762; chebi:58307), C27H33N9O15P2, charge -2, SMILES CC1=CC2=C(C=C1C)N(C[C@H](O)[C@H](O)[C@H](O)COP(=O)([O-])OP(=O)([O-])OC[C@H]1O[C@@H](N3C=NC4=C3N=CN=C4N)[C@H](O)[C@@H]1O)C1=C(N2)C(=O)NC(=O)N1
- 3,6,9-dodecatrienoylcoa (MNXM1560267; vmhM:3dodtricoa), C33H48N7O17P3S, charge -4, SMILES CC/C=C/C/C=C/C/C=C/CC(=O)SCCN=C([O-])CCN=C([O-])[C@H](O)C(C)(C)COP(=O)(O)OP(=O)(O)OC[C@H]1O[C@@H](N2C=NC3=C(N)N=CN=C32)[C@H](O)[C@@H]1OP(=O)([O-])[O-]
- H(+) (MNXM1; mnx:PROTON), H, charge 1, SMILES [H+]
- FAD (MNXM1364149; chebi:57692), C27H33N9O15P2, charge 0, SMILES CC1=CC2=C(C=C1C)N(C[C@H](O)[C@H](O)[C@H](O)COP(=O)(O)OP(=O)(O)OC[C@H]1O[C@@H](N3C=NC4=C3N=CN=C4N)[C@H](O)[C@@H]1O)C1=NC(=O)NC(=O)C1=N2
- 5,8,11-tetradecatrienoylcoa (MNXM1560295; vmhM:5tedtricoa), C35H52N7O17P3S, charge -4, SMILES CC/C=C/C/C=C/C/C=C/CCCC(=O)SCCN=C([O-])CCN=C([O-])[C@@H](O)C(C)(C)COP(=O)(O)OP(=O)(O)OC[C@@H]1O[C@H](N2C=NC3=C(N)N=CN=C32)[C@@H](O)[C@H]1OP(=O)([O-])[O-]
- CoA (MNXM727276; chebi:57287), C21H32N7O16P3S, charge -4, SMILES CC(C)(COP(=O)([O-])OP(=O)([O-])OC[C@H]1O[C@@H](N2C=NC3=C2N=CN=C3N)[C@H](O)[C@@H]1OP(=O)([O-])[O-])[C@@H](O)C(=O)NCCC(=O)NCCS
- NAD(+) (MNXM8; chebi:57540), C21H26N7O14P2, charge -1, SMILES NC(=O)C1=CC=C[N+]([C@@H]2O[C@H](COP(=O)([O-])OP(=O)([O-])OC[C@H]3O[C@@H](N4C=NC5=C4N=CN=C5N)[C@H](O)[C@@H]3O)[C@@H](O)[C@H]2O)=C1
- H2O (WATER; mnx:WATER), H2O, charge 0, SMILES [H]O[H]

The same reaction in each source database:
- VMH FAOXC143C123m: Water + Nicotinamide adenine dinucleotide + Coenzyme A + Flavin adenine dinucleotide oxidized + 5,8,11-tetradecatrienoylcoa => h + Nicotinamide adenine dinucleotide - reduced + Acetyl-CoA + Flavin adenine dinucleotide reduced + 3,6,9-dodecatrienoylcoa
